Reaction: 2-methoxy-4-vinylphenol (MNXM10241) + O2 (MNXM735438) = formaldehyde (MNXM1364673) + vanillin (MNXM754)
Mass and charge balanced.
Compounds:
- 2-methoxy-4-vinylphenol (MNXM10241; chebi:42438), C9H10O2, charge 0, SMILES C=CC1=CC(OC)=C(O)C=C1
- O2 (MNXM735438; chebi:15379), O2, charge 0, SMILES O=O
- formaldehyde (MNXM1364673; chebi:16842), CH2O, charge 0, SMILES [H]C([H])=O
- vanillin (MNXM754; chebi:18346), C8H8O3, charge 0, SMILES COC1=CC(C=O)=CC=C1O

The same reaction in each source database:
- Rhea: 2-methoxy-4-vinylphenol + O2 = vanillin + formaldehyde

Names: 4-vinylguaiacol dioxygenase
EC numbers: 1.13.11.94 (4-vinylguaiacol dioxygenase)
Source identifiers: Rhea 80559
MetaNetX MNXR203203
